Chang2010_Reduced_Kidney_FBA (BioModels MODEL1011080004): Glycine, Serine, and Threonine Metabolism
Organism: Homo sapiens
3 reactions and 2 genes.

1. glycinehydroxymethyltransferase,reversible (GHMT2r), EC 2.1.2.1
   L-Serine + 5,6,7,8-Tetrahydrofolate <-> Glycine + H2O + 5,10-Methylenetetrahydrofolate  (cytoplasm)
   Genes: (SHMT1) or (SHMT1)

2. glycineoxidase,perixosomal (GLYOp), EC 1.4.3.19, 1.4.3.3
   Glycine + H2O + O2 -> Glyoxylate + Hydrogen peroxide + Ammonium  (peroxisome)

3. Aldosereductase (ALR), EC 1.2.1.19, 1.2.1.23, 1.2.1.49
   H2O + Methylglyoxal + NADP+ -> 2 H+ + NADPH + Pyruvate  (cytoplasm)
   Genes: AKR1B1